Type: chemical
Organism: Homo sapiens

Targets:
1. [this chemical] down-regulates MAPK14 by chemical inhibition. Other

Regulator: 6-(N-carbamoyl-2,6-difluoroanilino)-2-(2,4-difluorophenyl)-3-pyridinecarboxamide
Identifier: CHEBI:94489